IZH1, Izh1p (Saccharomyces cerevisiae S288c)

Lipid-related gene in the LIPID MAPS Proteome Database (LMP007511). Gene ID 852102. UniProt Q03419.

Synonyms: -
GO function: peptide receptor activity (ISS)
GO process: cellular zinc ion homeostasis (IMP); signal transduction (ISS)
GO component: endoplasmic reticulum (IEA); integral component of membrane (IEA)
Domains: AdipoR/Haemolysin-III-related